MNXR175407: N,N-dimethylglycine:acceptor oxidoreductase (demethylating)

Reaction: formaldehyde (MNXM1364673) + a reduced electron-transfer flavoprotein (MNXM2229) + sarcosine (MNXM300) = N,N-dimethylglycine (MNXM464) + an oxidized electron-transfer flavoprotein (MNXM53428) + H2O (WATER)
Not balanced or not checked.
Compounds:
- formaldehyde (MNXM1364673; chebi:16842), CH2O, charge 0, SMILES [H]C([H])=O
- a reduced electron-transfer flavoprotein (MNXM2229; metacycM:ETF-Reduced), C13H13N4O2*, charge 0, SMILES [*]CN1C2=C(C=C(C)C(C)=C2)NC2=C1NC(=O)NC2=O
- sarcosine (MNXM300; chebi:57433), C3H7NO2, charge 0, SMILES C[NH2+]CC(=O)[O-]
- N,N-dimethylglycine (MNXM464; chebi:58251), C4H9NO2, charge 0, SMILES C[NH+](C)CC(=O)[O-]
- an oxidized electron-transfer flavoprotein (MNXM53428; metacycM:ETF-Oxidized), C13H10N4O2*, charge -1, SMILES [*]CN1C2=CC(C)=C(C)C=C2N=C2C(=O)[N-]C(=O)N=C21
- H2O (WATER; mnx:WATER), H2O, charge 0, SMILES [H]O[H]
EC numbers: 1.5.8.4 (dimethylglycine dehydrogenase)

The same reaction in each source database:
- MetaCyc RXN-22707: N,N-dimethylglycine + H2O + an oxidized electron-transfer flavoprotein + H+ => sarcosine + formaldehyde + a reduced electron-transfer flavoprotein
- ModelSEED rxn19567 (N,N-dimethylglycine:acceptor oxidoreductase (demethylating); DIMETHYLGLYCINE-DEHYDROGENASE-RXN.c; N,N-dimethylglycine oxidase; N,N-dimethylglycine:(acceptor) oxidoreductase (demethylating); dimethylglycine dehydrogenase): H2O + H+ + Dimethylglycine + ETF-Oxidized = Formaldehyde + Sarcosine + ETF-Reduced
